phosphatidylcholine resynthesis via glycerophosphocholine (MetaCyc pathway)

3 reactions in ModelSEED biochemistry, ordered through shared intermediates.

1. CDPcholine + 1,2-dipalmitoylglycerol <=> CMP + H+ + 1,2-dihexadecanoyl-sn-glycero-3-phosphocholine
  phosphocholine diacylglyceroltransferase, rxn37255; EC 2.7.8.2
2. 2 H2O + Lecithin <=> Glycerophosphocholine + 2 Carboxylates
  phosphatidylcholine phospholipase, rxn40873
3. H2O + Glycerophosphocholine => H+ + Glycerol-3-phosphate + Choline
  sn-Glycero-3-phosphocholine glycerophosphohydrolase, rxn00758; EC 3.1.4.2, 3.1.4.46

Classes: Fatty Acid and Lipid Degradation; Degradation/Utilization/Assimilation

Contains: diacylglycerol biosynthesis (PUFA enrichment in oilseed)